Candidate Homo sapiens genes, from OCR of the figure and alias matching: IL1B, TGFB2, TGFB1, IL23A, TGFB3, IL12B, IL12A, NELFCD, IL6

Caption: Developmental plasticity in the Th17 pathway. Originally conceived as a pathway with a single precursor-effector relationship similar to the Th1 and Th2 pathways, recent studies have uncovered substantial developmental flexibility, or plasticity, in the Th17 developmental program. It is now apparent from studies in mice that Th17 precursor cells (Th17p) derived by differentiation in the presence of IL-6, IL-1β and TGFβ can give rise to progeny with many characteristics of classical Th1 cells (socalled, “Th17/Th1” cells), contingent upon the balance of active TGFβ and IL-23 concentrations late in their programming, whereas true Th1 cells can also develop under the influence of IL-12 signaling in Th17p cells. It is also apparent that mature effectors that produce high levels of IL-22, with little of no IL-17A or IL-17F (so-called “Th22” cells), can develop from naïve precursors in the presence of IL-6, IL-1β and IL-23, absent TGFβ. At present it is unclear whether Th22 cells can develop from Th17p cells (dashed arrow).
Paper: The Th17 Pathway and Inflammatory Diseases of the Intestines, Lungs and Skin. Casey T. Weaver, et al. Annu Rev Pathol. ;8:477-512. PMC3965671, F2
Pathway figure: Developmental plasticity in the Th17 pathway
